# MAP2K7 (mitogen-activated protein kinase kinase 7)

Organism: Homo sapiens
Source: PhosphoSitePlus kinase-substrate dataset
Notation: residue and position, then seven residues on each side, with modifiable residues in lower case

Substrates (4):
- FADD (Fas associated via death domain): S194 QNRsGAMsPMsWNsD (in vivo)
- MAPK10 (mitogen-activated protein kinase 10): T221 AGTSFMMtPyVVTRY in Pkinase (in vitro); T221 AGtsFMMtPyVVtRY in Pkinase (in vivo)
- MAPK8 (mitogen-activated protein kinase 8): Y185 tsFMMtPyVVtRYYR in Pkinase (in vivo and in vitro); T183 AGtsFMMtPyVVtRY in Pkinase (in vivo and in vitro); T183 AGTSFMMtPyVVTRY in Pkinase (in vitro)
- MAPK9 (mitogen-activated protein kinase 9): T183 ACtNFMMtPyVVtRY in Pkinase (in vivo and in vitro); S407 STEQtLAsDTDSSLD (in vitro); T404 SSMSTEQtLAsDTDS (in vitro)
